EC 1.3.1.5: cucurbitacin Delta(23)-reductase

Class: Oxidoreductases (EC 1.-.-.-) > Acting on the CH-CH group of donors (EC 1.3.-.-) > With NAD(+) or NADP(+) as acceptor (EC 1.3.1.-)
Reaction catalysed:
- 23,24-dihydrocucurbitacin B + NADP(+) = cucurbitacin B + NADPH + H(+)
- 23,24-dihydrocucurbitacin B + NAD(+) = cucurbitacin B + NADH + H(+)
Rhea reactions: 23,24-dihydrocucurbitacin B + NADP(+) = cucurbitacin B + NADPH + H(+) (RHEA:20649); 23,24-dihydrocucurbitacin B + NAD(+) = cucurbitacin B + NADH + H(+) (RHEA:20653)
Comments:
- Iron or zinc can replace manganese to some extent.
- Cucurbitacin is a plant triterpenoid.
